MNXR99414: Fatty acyl-coa synthase (n-C8:0ACP) mitochondrial, lumped reaction

Reaction: 3 NADH + Acetyl-[pcp] + 3 carboxyacetyl-[acyl-carrier protein] + 3 NADPH = 3 CO2 + 3 NADP(+) + 3 acyl carrier protein + 3 NAD(+) + Octanoyl-ACP (n-C8:0ACP) + 3 H2O
Not balanced or not checked.
Compounds:
- NADH (MNXM10; chebi:57945), C21H27N7O14P2, charge -2, SMILES NC(=O)C1=CN([C@@H]2O[C@H](COP(=O)([O-])OP(=O)([O-])OC[C@H]3O[C@@H](N4C=NC5=C4N=CN=C5N)[C@H](O)[C@@H]3O)[C@@H](O)[C@H]2O)C=CC1
- Acetyl-[pcp] (MNXM727672; chebi:2410), C2H3OS*, charge 0, SMILES [*]SC(C)=O
- carboxyacetyl-[acyl-carrier protein] (MNXM731937; chebi:17330), C3H3O3S*, charge 0, SMILES [*]SC(=O)CC(=O)O
- NADPH (MNXM738702; chebi:57783), C21H26N7O17P3, charge -4, SMILES NC(=O)C1=CN([C@@H]2O[C@H](COP(=O)([O-])OP(=O)([O-])OC[C@H]3O[C@@H](N4C=NC5=C4N=CN=C5N)[C@H](OP(=O)([O-])[O-])[C@@H]3O)[C@@H](O)[C@H]2O)C=CC1
- CO2 (MNXM13; chebi:16526), CO2, charge 0, SMILES O=C=O
- NADP(+) (MNXM5; chebi:58349), C21H25N7O17P3, charge -3, SMILES NC(=O)C1=CC=C[N+]([C@@H]2O[C@H](COP(=O)([O-])OP(=O)([O-])OC[C@H]3O[C@@H](N4C=NC5=C4N=CN=C5N)[C@H](OP(=O)([O-])[O-])[C@@H]3O)[C@@H](O)[C@H]2O)=C1
- acyl carrier protein (named as in the source reaction)
- NAD(+) (MNXM8; chebi:57540), C21H26N7O14P2, charge -1, SMILES NC(=O)C1=CC=C[N+]([C@@H]2O[C@H](COP(=O)([O-])OP(=O)([O-])OC[C@H]3O[C@@H](N4C=NC5=C4N=CN=C5N)[C@H](O)[C@@H]3O)[C@@H](O)[C@H]2O)=C1
- Octanoyl-ACP (n-C8:0ACP) (MNXM90185; biggM:ocACP), C19H35N2O8PS*, charge -1, SMILES [*]OP(=O)([O-])OCC(C)(C)C(O)C(=O)NCCC(=O)NCCSC(=O)CCCCCCC
- H2O (WATER; mnx:WATER), H2O, charge 0, SMILES [H]O[H]

The same reaction in each source database:
- BiGG FAS80ACPxym_L (Fatty acyl-coa synthase (n-C8:0ACP) mitochondrial, lumped reaction): 3 Acyl carrier protein + 3 CO2 CO2 + 3 H2O H2O + 3 Nicotinamide adenine dinucleotide + 3 Nicotinamide adenine dinucleotide phosphate + Octanoyl-ACP (n-C8:0ACP) = Acetyl-ACP + 9 H+ + 3 Malonyl-[acyl-carrier protein] + 3 Nicotinamide adenine dinucleotide - reduced + 3 Nicotinamide adenine dinucleotide phosphate - reduced
